# Trofosfamide (INN)
KEGG drug D07252

[Properties]
Formula: C9H18Cl3N2O2P
Exact mass: 322.0171
Mol weight: 323.58

[Efficacy]
Antineoplastic, Alkylating agent

[Targets]
DNA

[Class]
Antineoplastic
DG01677  Alkylating agent
DG01678  Nitrogen mustard analog
DG01720  Isophosphoramide mustard analog

[Classification]
Anatomical Therapeutic Chemical (ATC) classification > L ANTINEOPLASTIC AND IMMUNOMODULATING AGENTS > L01 ANTINEOPLASTIC AGENTS > L01A ALKYLATING AGENTS > L01AA Nitrogen mustard analogues > L01AA07 Trofosfamide
Drug groups > Antineoplastic > DG01677  Alkylating agent > DG01678  Nitrogen mustard analog > DG01720  Isophosphoramide mustard analog

[Comment]
ATC code: L01AA07

[Cross-references]
CAS: 22089-22-1
PubChem: 51091590
LigandBox: D07252
NIKKAJI: J5.178K
